NrdR regulon
Psychrobacter arcticum 273-4, RegPrecise 3

Biological process: Deoxyribonucleotide biosynthesis
Effector: Deoxyribonucleotides
Regulator family: NrdR
Regulator locus tag: Psyc_2142
Regulog: NrdR - Moraxellaceae
Regulator type: Transcription factor
Regulation mode: repressor
Size: 1 genes in 1 operons
Method: comparative genomics reconstruction; positions are relative to the first gene's start codon

Regulated operons:
- nrdA. Sites: TCCCGCTATATTGTGT at -374 (score 3.9); ACGCTATATGTAGTGC at -342 (score 4.9). Genes: nrdA (Psyc_1263): Ribonucleotide reductase of class Ia (aerobic), alpha subunit (EC 1.17.4.1).
